trehalose PTS permease

Organism: Escherichia coli K-12

Transport:
α,α-trehalose [Periplasmic Space] + HPr - phosphorylated [Cytosol] => Trehalose 6-phosphate [Cytosol] + HPr [Cytosol]; enzyme in Inner Membrane

Subunits:
PTS system trehalose-specific EIIBC component (treB, UniProt P36672), 2 copies, EC 2.7.1.69. Involved in protein-N(PI)-phosphohistidine-sugar phosphotransferase activity. The phosphoenolpyruvate-dependent sugar phosphotransferase system (sugar PTS), a major carbohydrate active -transport system, catalyzes the phosphorylation of incoming sugar substrates concomitantly with their translocation across the cell membrane. This system is involved in trehalose transport.
Glucose-specific phosphotransferase enzyme IIA component (crr, UniProt P69783), EC 2.7.1.-. Involved in sugar:hydrogen symporter activity. The phosphoenolpyruvate-dependent sugar phosphotransferase system (sugar PTS), a major carbohydrate active -transport system, catalyzes the phosphorylation of incoming sugar substrates concomitantly with their translocation across the cell membrane. This system is involved in glucose transport.